# Rab effector MyRIP (gene MYRIP, UniProt Q8NFW9, HMDBP08489, locus 3p22.1); also called Exophilin-8, Myosin-VIIa- and Rab-interacting protein, SlaC2-c, Slp homolog lacking C2 domains c

Organism: Homo sapiens
Location: Cytoplasm
General function: Involved in Rab GTPase binding
Specific function: Rab effector protein involved in melanosome transport. Serves as link between melanosome-bound RAB27A and the motor proteins MYO5A and MYO7A. May link RAB27A-containing vesicles to actin filaments
Domains: MOBP (PF04698)

## Associated metabolites
Guanosine triphosphate

## Gene Ontology
Function: cation binding; rab gtpase binding; small gtpase regulator activity; gtpase regulator activity; nucleoside-triphosphatase regulator activity; enzyme regulator activity; zinc ion binding; transition metal ion binding; binding; metal ion binding; ion binding
Process: transport; protein transport; establishment of localization; intracellular protein transport

## References
PMID 15489334, PMID 17974005, PMID 17287340, PMID 11964381, PMID 12221080